Pathway figure: The roles of FGF/MAP kinase signaling in the formation of NANOG-positive epiblast cells or GATA6-positive hypoblast/primitive endoderm cells
Paper: The roles of FGF and MAP kinase signaling in the segregation of the epiblast and hypoblast cell lineages in bovine and human embryos. Ewart W. Kuijk, et al. Development. 2012 Mar 1;139(5):871-882. PMC3274353, F7

Caption: Model for the roles of FGF/MAP kinase signaling in the formation of NANOG-positive epiblast cells or GATA6-positive hypoblast/primitive endoderm cells. In mouse, FGF signaling activates MAPK, which leads to the expression of GATA6 and repression of NANOG. In cattle, FGF signaling represses NANOG expression via MAPK. As a result of NANOG expression, expression of GATA6 is inhibited. GATA6 expression is also activated via an as yet unknown (question mark) FGF/MAPK-independent pathway. In human, activation of NANOG and GATA6 expression is coordinated via unknown (question mark) mechanisms.
